1700066B19Rik: innate immunity interactions
Curated in InnateDB. Organism: Mus musculus.

Stat4 interacts with 1700066B19Rik (transcriptional regulation; 1700066B19Rik dna). chromatin immunoprecipitation array, CD4-positive helper T cell, PMID 19710469